Relations of Homo sapiens SMIM19 in Comparative Toxicogenomics Database, through Pathway Commons

SMIM19 is affected by 17beta-estradiol [PMID 23019147]; Lactic Acid [PMID 30851411]; aflatoxin B1 [PMID 27153756]; all-trans-retinoic acid [PMID 33167477]; benzo[a]pyrene [PMID 27901495]; benzo[a]pyrene diol epoxide I [PMID 19150397]; copper(II) sulfate [PMID 19549813]; cyclosporin A [PMID 25562108]; doxorubicin [PMID 29803840]; formaldehyde [PMID 23649840]; hydrogen peroxide [PMID 23410634]; ketoconazole [PMID 36621641]; menadione [PMID 23410634]; picoxystrobin [PMID 33512557]; quercetin [PMID 21632981]; resorcinol [PMID 22623647]; sunitinib [PMID 31533062]; tert-butyl hydroperoxide [PMID 23410634]; tunicamycin [PMID 29453283]; valproic acid [PMID 23179753, 25979313, 28001369, 29154799].